MAN2C1 (Homo sapiens): relations recorded in HumanCyc
The pairs below are inferred automatically from reactions and complexes. Any citations are for those, not for the pair itself.

MAN2C1 controls consumption of alpha-D-mannoside.
MAN2C1 controls production of alpha-D-mannose.